N4BP1 (Homo sapiens): relations recorded in Comparative Toxicogenomics Database
Pathway Commons computed the links between genes from records about chemicals. Many just mean that two genes share a chemical or a treatment in the cited papers.

N4BP1 has its expression controlled by NOG [PMID 27188386].
N4BP1 has its state changed by AQP7 [PMID 11972053, 32406909]; AQP9 [PMID 11972053, 19341753, 32406909]; AS3MT [PMID 28537708, 32406909]; CTSL [PMID 23968587, 32406909]; GSTO1 [PMID 16930657, 32406909]; PNP [PMID 12928150, 19248796, 32406909]; SLCO1B1 [PMID 16479312, 32406909].
N4BP1 is affected by Arsenic Trioxide [PMID 15761015]; CGP 52608 [PMID 28238834]; Enterolactone [PMID 19167446]; FR900359 [PMID 37730182]; Lactic Acid [PMID 30851411]; PhIP [PMID 20816883]; Resveratrol [PMID 19167446]; Vitamin E [PMID 19244175]; aflatoxin B1 [PMID 30157460]; all-trans-retinoic acid [PMID 33167477]; arsenite(3-) [PMID 32406909]; benzo[a]pyrene [PMID 22316170, 27901495]; benzo[a]pyrene diol epoxide I [PMID 19150397]; bisphenol A [PMID 20678512, 31601247]; cadmium atom [PMID 35301059]; caffeine [PMID 35688186]; cobalt dichloride [PMID 19376846]; coumarin [PMID 35688186]; coumestrol [PMID 19167446]; crotonaldehyde [PMID 20471460]; dorsomorphin [PMID 27188386]; doxorubicin [PMID 29803840]; ethyl methanesulfonate [PMID 23649840]; formaldehyde [PMID 20655997]; irinotecan [PMID 18927307].
N4BP1 is affected by methyl methanesulfonate [PMID 23649840]; methylmercury chloride [PMID 28001369]; nickel atom [PMID 24768652, 25583101]; sunitinib [PMID 31533062]; tert-butyl hydroperoxide [PMID 15336504]; trichostatin A [PMID 24935251, 26272509, 27188386]; valproic acid [PMID 26272509, 27188386].
N4BP1 is in a complex with G3BP1; RORA.